Menaquinone biosynthesis in Bordetella bronchiseptica (strain ATCC BAA-588 / NCTC 13252 / RB50) (Alcaligenes bronchisepticus)

Class: Quinol/quinone metabolism

Sub-pathway: menaquinol from 1,4-dihydroxy-2-naphthoate
Step 2 of 2: Ubiquinone/menaquinone biosynthesis C-methyltransferase UbiE, gene ubiE (BB4468), UniProt Q7WF12, EC 2.1.1.163, 2.1.1.201
  a 2-demethylmenaquinol + S-adenosyl-L-methionine = a menaquinol + S-adenosyl-L-homocysteine + H(+) [RHEA:42640]
  a 2-methoxy-6-(all-trans-polyprenyl)benzene-1,4-diol + S-adenosyl-L-methionine = a 5-methoxy-2-methyl-3-(all-trans-polyprenyl)benzene-1,4-diol + S-adenosyl-L-homocysteine + H(+) [RHEA:28286]
  Evidence for the pathway: by sequence model
